1-phosphatidyl-1D-myo-inositol 3,5-bisphosphate(5-)
Type: small molecule
Organism: Homo sapiens
Identifier: CHEBI:57923

Curated causal relations that act on it:
- MTMR1 (Phosphatidylinositol-3-phosphate phosphatase MTMR1) down-regulates the quantity of 1-phosphatidyl-1D-myo-inositol 3,5-bisphosphate(5-) (small molecule) by chemical modification.
  Evidence (PMID 18429927; Homo sapiens): PtdIns(3,5)P2 can be dephosphorylated by the 3-phosphatase myotubularins (MTMs), leading to the production of PtdIns5P. Myotubularins also dephosphorylate PtdIns3P into PtdIns